# MetJ regulon

Organism: Escherichia coli str. K-12 substr. MG1655
Source: RegPrecise 3
Regulator type: Transcription factor
Regulation mode: repressor
Size: 20 genes in 15 operons
Method: comparative genomics reconstruction; positions are relative to the first gene's start codon

Regulated operons:
- metK. Site: AGCCATCC-(0)-AGATGTTA at -145 (score 4.7). Genes: metK (b2942): S-adenosylmethionine synthetase (EC 2.5.1.6).
- folE. Site: CGATGTTT-(0)-TAACATCT at -167 (score 5.3). Genes: folE (b2153): GTP cyclohydrolase I (EC 3.5.4.16) type 1.
- ybdH. Site: AGACGTTT-(0)-AGATGTCT at -42 (score 7.4). Genes: ybdH (b0599): Uncharacterized oxidoreductase YbdH.
- mmuP-mmuM. Site: GGATGTTT-(0)-AGATGTCC at -34 (score 6.5). Genes: mmuP (b0260): S-methylmethionine transporter; mmuM (b0261): Homocysteine S-methyltransferase (EC 2.1.1.10).
- ahpC-ahpF. Site: GGAAGTAT-(0)-AGATGTCC at -10 (score 6.2). Genes: ahpC (b0605): Alkyl hydroperoxide reductase protein C (EC 1.6.4.-); ahpF (b0606): Alkyl hydroperoxide reductase protein F (EC 1.6.4.-).
- metA. Site: GGATGTCT-(0)-AAACGTAT at -43 (score 6.8). Genes: metA (b4013): Homoserine O-succinyltransferase (EC 2.3.1.46).
- metJ. Site: GGACATCT-(0)-AAACTTCT at -197 (score 5.9). Genes: metJ (b3938): S-adenosylmethionine-responsive transcriptional repressor MetJ.
- metB-metL. Site: AGATGTCC-(0)-AGATGTAT at -87 (score 6.8). Genes: metB (b3939): Cystathionine gamma-synthase (EC 2.5.1.48); metL (b3940): Aspartokinase (EC 2.7.2.4) / Homoserine dehydrogenase (EC 1.1.1.3).
- metN-metI-metQ. Site: AGACGTCT-(0)-GGATGCCT at -98 (score 6.6). Genes: metN (b0199): Methionine ABC transporter ATP-binding protein; metI (b0198): Methionine ABC transporter permease protein; metQ (b0197): Methionine ABC transporter substrate-binding protein.
- metR. Site: AGCCGTCC-(0)-AGATGTTT at -87 (score 6.2). Genes: metR (b3828): Homocysteine-responsive transcriptional regulator of methionine metabolism, LysR family.
- metF. Site: GGACGTCT-(0)-AAACGGAT at -65 (score 6.4). Genes: metF (b3941): 5,10-methylenetetrahydrofolate reductase (EC 1.5.1.20).
- metE. Site: AAACATCT-(0)-GGACGGCT at -165 (score 6.2). Genes: metE (b3829): 5-methyltetrahydropteroyltriglutamate--homocysteine methyltransferase (EC 2.1.1.14).
- metC. Site: AGACATCC-(0)-AGACGTAT at -34 (score 6.6). Genes: metC (b3008): Cystathionine beta-lyase (EC 4.4.1.8).
- mtnE. Site: AGACATCT-(0)-AAACGTCT at -82 (score 7.1). Genes: mtnE (b0600): Methionine aminotransferase.
- btuB. Site: AGATGTCC-(0)-AGATCTTG at -318 (score 5). Genes: btuB (b3966): TonB-dependent outer membrane transporter for vitamin B12.

Biological process: Methionine metabolism; Methionine biosynthesis
Effector: S-adenosylmethionine
Regulator family: MetJ
Regulator locus tag: b3938
Regulog: MetJ - Enterobacteriales
